Text mining of the figure suggests these Mus musculus genes: cy, Hsf1, Sirt1

Caption: Vitagenes and the pathway of cellular stress response. Proteotoxic stresses causing accumulation of misfolded proteins trigger the cellular stress response. HSPs that are normally bound to HSF1 are titrate away by damaged proteins with resulting HSF-1 activation. Multi-step activation of HSF1 involves post-translational modifications, such as hyperphosphorylation, deacetylation or sumoylation, which allow HSF1 to trimerize, translocate into the nucleus, and bind to heat-shock elements (HSEs) in the promoter regions of its target hsp genes. Nutritional antioxidants, are able to activate vitagenes, such as heme oxygenase, Hsp70, thioredoxin reductase and sirtuins which represent an integrated system for cellular stress tolerance. Activation of Vitagene system, with up-regulation of HO-1, Thioredoxin, GSH and Sirtuin, results in reduction of pro-oxidant conditions. During inflammaging, including aged-associated pathologies a gradual decline in potency of the heat shock response occur and this may prevent repair of protein damage, leading to degeneration and cell death of critical parenchymal cells. Phytochemicals and acetylcarnitine act through the activation of transcription factor Nrf2, which after binding to the antioxidant responsive element up-regulates vitagenes
Paper: Heat shock proteins and hormesis in the diagnosis and treatment of neurodegenerative diseases. Sandro Dattilo, et al. Immun Ageing. 2015;12:20. PMC4634585, F1
Pathway figure: Vitagenes and the pathway of cellular stress response
